SRSF1's roles in transformation in breast cancer
Splicing-factor alterations in cancers. Olga Anczuków, et al. RNA. 2016 Sep;22(9):1285-1301. PMC4986885, F3

Model for SRSF1's roles in transformation in breast cancer. Increased expression of SRFS1 in human tumors results from several distinct types of alterations, such as amplification of the Chr. 17q23 amplicon, transcriptional regulation of SRFS1 downstream from MYC, or splicing regulation of SRSF1 pre-mRNA by Sam68. Up-regulation of SRSF1 promotes splicing changes in target genes involved in apoptosis, cell motility, proliferation, and other cellular functions. SRSF1 activates splicing by binding to an exonic motif recognized by its RRM1. SRSF1 overexpression promotes expression of anti-apoptotic isoforms unable to interact with pro-apoptotic factors, or that inhibit the action of pro-apoptotic factors, such as MYC or members of the Bcl-2 family. In parallel, SRSF1 overexpression promotes expression of isoforms that stimulate translation and cell proliferation by increasing phosphorylation of translation activators, such as S6 or eIF4E, or by inhibiting translational repressors, such as 4EBP1. In addition, MYC can cooperate with SRSF1 in transformation, and has a synergistic effect in the activation of the eIF4E pathway. By increasing proliferation and decreasing apoptosis, SRSF1 promotes cellular transformation in mammary epithelial cells.

Candidate Homo sapiens genes, from OCR of the figure and alias matching: MYC, SRSF1, RRM2, RRM1, BIN1, MKNK2
Candidate Mus musculus genes, from OCR of the figure and alias matching: Myc, Srsf1, rs, Rrm2, Rrm1, Bin1, Mknk2
